MNXR172433: L-2-aminoadipate reductase

Reaction: D-2-Aminoadipate adenylate (MNXM1099905) + diphosphate (MNXM11) = D-2-Aminoadipate (MNXM1099906) + ATP (MNXM3)
Not balanced or not checked.
Compounds:
- D-2-Aminoadipate adenylate (MNXM1099905; sabiorkM:30451)
- diphosphate (MNXM11; chebi:33019), HO7P2, charge -3, SMILES [H]OP(=O)([O-])OP(=O)([O-])[O-]
- D-2-Aminoadipate (MNXM1099906; sabiorkM:30452)
- ATP (MNXM3; chebi:30616), C10H12N5O13P3, charge -4, SMILES NC1=NC=NC2=C1N=CN2[C@@H]1O[C@H](COP(=O)([O-])OP(=O)([O-])OP(=O)([O-])[O-])[C@@H](O)[C@H]1O
EC numbers: 1.2.1.95 (L-2-aminoadipate reductase)

The same reaction in each source database:
- SABIO-RK 14587: ATP + D-2-Aminoadipate = Diphosphate + D-2-Aminoadipate adenylate
